MNXR140365: reaction in the MetaNetX namespace

Reaction: pheophorbide a = pyropheophorbide a
Not balanced or not checked.
Compounds:
- pheophorbide a (MNXM1108548; chebi:58687), C35H34N4O5, charge -2, SMILES C=CC1=C(C)/C2=C/C3=N/C(=C4\C5=C(C(=O)[C-]4C(=O)OC)C(C)=C(/C=C4\N=C(/C=C/1N2)C(C)=C4CC)N5)[C@@H](CCC(=O)[O-])[C@@H]3C
- pyropheophorbide a (MNXM733061; chebi:58742), C33H33N4O3, charge -1, SMILES C=CC1=C(C)/C2=C/C3=N/C(=C4/CC(=O)C5=C4NC(=C5C)/C=C4\N=C(/C=C/1N2)C(C)=C4CC)[C@@H](CCC(=O)[O-])[C@@H]3C

The same reaction in each source database:
- MetaCyc RXN-13940: pheophorbide a => pyropheophorbide a
